5 reactions in ModelSEED biochemistry, ordered through shared intermediates.

1. rxn04622 | S-adenosyl-L-methionine:kaempferol 4'-O-methyltransferase | S-Adenosyl-L-methionine + Luteolin <=> S-Adenosyl-homocysteine + H+ + Kaempferide | EC 2.1.1.155
2. rxn43635 | unnamed reaction | S-Adenosyl-L-methionine + Kaempferide <=> S-Adenosyl-homocysteine + H+ + 3,4'-dimethylkaempferol
3. rxn39477 | S-Adenosyl-L-methionine:kaempferol 3-O-methyltransferase | S-Adenosyl-L-methionine + Kaempferol <=> S-Adenosyl-homocysteine + 3-Methoxyapigenin
4. rxn39774 | S-adenosyl-L-methionine:kaempferol 4'-O-methyltransferase | S-Adenosyl-L-methionine + Kaempferol <=> S-Adenosyl-homocysteine + H+ + Kaempferide | EC 2.1.1.155
5. rxn47383 | unnamed reaction | S-Adenosyl-L-methionine + Kaempferide <=> S-Adenosyl-homocysteine + H+ + 7,4'-dimethylkaempferol

The MetaCyc pathway above is polymethylated kaempferol biosynthesis.
Classes: Flavonol Biosynthesis; Flavonoid Biosynthesis; Phenylpropanoid Derivative Biosynthesis; Secondary Metabolite Biosynthesis